RPS30B (SGD:S000005708)
Organism: Saccharomyces cerevisiae S288C
Type: Gene Ontology causal activity model

Annotated activities:
- RPS30B acts in cytoplasmic translation [author statement without traceable support: PMID 9559554]
- RPS30B acts in translational readthrough [mutant phenotype: PMID 39806023]
- RPS30A acts in translational readthrough [mutant phenotype: PMID 39806023]
- RPS25A acts in translational readthrough [mutant phenotype: PMID 39806023]
- RPS25B acts in translational readthrough [mutant phenotype: PMID 39806023]
- RPS30B has structural constituent of ribosome [author statement without traceable support: PMID 9559554]
Other statements:
- RPS30B (part of cytosolic small ribosomal subunit) [author statement without traceable support: PMID 9559554]